# HrcA regulon

Organism: Desulfohalobium retbaense DSM 5692
Source: RegPrecise 3
Regulator type: Transcription factor
Regulation mode: repressor
Size: 2 genes in 1 operons
Method: comparative genomics reconstruction; positions are relative to the first gene's start codon

Regulated operons:
Operon groS-groL
  Site: TTAGCACTCCCCTGACAGGAGTGCTAA at -69 (score 6.8)
  groS (Dret_2175): Heat shock protein 60 family co-chaperone GroES
  groL (Dret_2176): Heat shock protein 60 family chaperone GroEL

Biological process: Heat shock response
Effector: Heat shock
Regulator family: HrcA
Regulator locus tag: Dret_0305
Regulog: HrcA - Desulfovibrionales
